Kinetic measurements of one enzymatic reaction
Fragaria ananassa: (3S,6E)-nerolidol synthase (EC 4.2.3.48), P0CV94. Source: Gain and loss of fruit flavor compounds produced by wild and cultivated strawberry species (PMID 15522848).
  - forward direction; rate law Michaelis-Menten; recombinant; pH 7, 30 °C; Km(Geranyl diphosphate) 2.9e-05 M, concentration(Geranyl diphosphate) 2e-06 to 0.0001 M, Vmax 6.389e-07 mol s^-1 g^-1
Zea mays: S-linalool synthase (EC 4.2.3.25), TPS2 (Q29VN2). Source: Characterization of Biosynthetic Pathways for the Production of the Volatile Homoterpenes DMNT and TMTT in Zea mays (PMID 27662898).
  - forward direction

Reaction: H2O + Geranyl diphosphate <-> Diphosphate + (+)-Linalool (SABIO-RK)